Pathway: dimethylallyl diphosphate biosynthesis
Organism: Salmonella schwarzengrund (strain CVM19633)

Class: Isoprenoid biosynthesis

Sub-pathway: dimethylallyl diphosphate from (2E)-4-hydroxy-3-methylbutenyl diphosphate
Step 1 of 1: 4-hydroxy-3-methylbut-2-enyl diphosphate reductase, gene ispH (SeSA_A0054), UniProt B4TWP0, EC 1.17.7.4
  isopentenyl diphosphate + 2 oxidized [2Fe-2S]-[ferredoxin] + H2O = (2E)-4-hydroxy-3-methylbut-2-enyl diphosphate + 2 reduced [2Fe-2S]-[ferredoxin] + 2 H(+) [RHEA:24488]
  dimethylallyl diphosphate + 2 oxidized [2Fe-2S]-[ferredoxin] + H2O = (2E)-4-hydroxy-3-methylbut-2-enyl diphosphate + 2 reduced [2Fe-2S]-[ferredoxin] + 2 H(+) [RHEA:24825]
  Cofactors: [4Fe-4S] cluster
  Function: Catalyzes the conversion of 1-hydroxy-2-methyl-2-(E)-butenyl 4-diphosphate (HMBPP) into a mixture of isopentenyl diphosphate (IPP) and dimethylallyl diphosphate (DMAPP). Acts in the terminal step of the DOXP/MEP pathway for isoprenoid precursor biosynthesis.
  Evidence for the pathway: by sequence model

Sub-pathway: dimethylallyl diphosphate from isopentenyl diphosphate
Step 1 of 1: Isopentenyl-diphosphate Delta-isomerase, gene idi (SeSA_A3207), UniProt B4TUQ7, EC 5.3.3.2
  isopentenyl diphosphate = dimethylallyl diphosphate [RHEA:23284]
  Cofactors: Mg(2+), Mn(2+)
  Location: Cytoplasm
  Function: Catalyzes the 1,3-allylic rearrangement of the homoallylic substrate isopentenyl (IPP) to its highly electrophilic allylic isomer, dimethylallyl diphosphate (DMAPP).
  Evidence for the pathway: by sequence model
